Map of molecular interactions involving GADD45 proteins and cell signaling pathways generated using Ingenuity Pathway Analysis software (IPA)
Gadd45 proteins: Relevance to aging, longevity and age-related pathologies. Alexey A. Moskalev, et al. Ageing Res Rev. ;11(1):51-66. PMC3765067, F2

Map of molecular interactions involving GADD45 proteins and cell signaling pathways generated using Ingenuity Pathway Analysis software (IPA). Top functions identified by IPA were Cell Death, Cell Cycle and Cell Growth and Proliferation. Each of the node shapes denotes the function of the interacting protein or group of proteins. Molecular interactions are indicated by the lines between nodes. For the details on gene/protein abbreviations, see .

Candidate Homo sapiens genes, from OCR of the figure and alias matching: NGF, TNFRSF1A, GRB2, MYC, BRCA1, ATF2, PCNA, RAD51
